Isopentenyl diphosphate biosynthesis via DXP pathway in Bifidobacterium longum subsp. infantis (strain ATCC 15697 / DSM 20088 / JCM 1222 / NCTC 11817 / S12)

Class: Isoprenoid biosynthesis

Sub-pathway: isopentenyl diphosphate from 1-deoxy-D-xylulose 5-phosphate
Step 1 of 6: 1-deoxy-D-xylulose 5-phosphate reductoisomerase, gene dxr (Blon_0779), UniProt B7GQ02, EC 1.1.1.267
  1-deoxy-D-xylulose 5-phosphate + NADPH + H(+) => 2-C-methyl-D-erythritol 4-phosphate + NADP(+) [RHEA:13717]
  Cofactors: Mg(2+), Mn(2+)
  Function: Catalyzes the NADPH-dependent rearrangement and reduction of 1-deoxy-D-xylulose-5-phosphate (DXP) to 2-C-methyl-D-erythritol 4-phosphate (MEP).
  Evidence for the pathway: by sequence model
Step 2 of 6: 2-C-methyl-D-erythritol 4-phosphate cytidylyltransferase, gene ispD (Blon_0353), UniProt B7GMX1, EC 2.7.7.60
  2-C-methyl-D-erythritol 4-phosphate + CTP + H(+) = 4-CDP-2-C-methyl-D-erythritol + diphosphate [RHEA:13429]
  Evidence for the pathway: by sequence model
Step 3 of 6: 4-diphosphocytidyl-2-C-methyl-D-erythritol kinase, gene ispE (Blon_2485), UniProt B7GPE4, EC 2.7.1.148
  4-CDP-2-C-methyl-D-erythritol + ATP = 4-CDP-2-C-methyl-D-erythritol 2-phosphate + ADP + H(+) [RHEA:18437]
  Evidence for the pathway: by sequence model
Step 4 of 6: 2-C-methyl-D-erythritol 2,4-cyclodiphosphate synthase, gene ispF (Blon_1759), UniProt B7GT04, EC 4.6.1.12
  4-CDP-2-C-methyl-D-erythritol 2-phosphate = 2-C-methyl-D-erythritol 2,4-cyclic diphosphate + CMP [RHEA:23864]
  Cofactors: a divalent metal cation
  Function: Involved in the biosynthesis of isopentenyl diphosphate (IPP) and dimethylallyl diphosphate (DMAPP), two major building blocks of isoprenoid compounds. Catalyzes the conversion of 4-diphosphocytidyl-2-C-methyl-D-erythritol 2-phosphate (CDP-ME2P) to 2-C-methyl-D-erythritol 2,4-cyclodiphosphate (ME-CPP) with a corresponding release of cytidine 5-monophosphate (CMP).
  Evidence for the pathway: by sequence model
